One subsystem of iAT_PLT_636, a genome-scale metabolic model of Homo sapiens: 6 reactions.

1. Xanthine diffusion in peroxisome
   Xanthine [cytosol] <=> Xanthine [peroxisome/glyoxysome]
   MetaNetX MNXR105226

2. Hypoxanthine diffusion in peroxisome
   Hypoxanthine [cytosol] <=> Hypoxanthine [peroxisome/glyoxysome]
   MetaNetX MNXR100749

3. Urate export from peroxisome
   Urate [peroxisome/glyoxysome] <=> Urate [cytosol]
   MetaNetX MNXR105145

4. Superoxide anion transport via diffusion (peroxisome)
   Superoxide anion [cytosol] <=> Superoxide anion [peroxisome/glyoxysome]
   MetaNetX MNXR102089

5. H2O transport  peroxisomal
   H2O [cytosol] <=> H2O [peroxisome/glyoxysome]
   Rhea 29668, 29669; MetaNetX MNXR98641

6. H transporter, peroxisome
   H+ [cytosol] <=> H+ [peroxisome/glyoxysome]
   Rhea 34980, 34981; MetaNetX MNXR100765

Subsystem: Transport, Peroxisomal